Pathway figure: Biosynthetic Pathway of MA in Mycobacteria
Paper: The Biosynthetic Pathway of Mycolic Acids: Dual-Function Targets for Tuberculosis Therapeutics and Green Steroid Drugs Biomanufacturing. Yupan Zhou, et al. Pharmaceutics. 2026 Jan;18(1). PMC12845086, F3
Automatic matches of the figure's words to Homo sapiens gene names (unchecked): CCR2, FAS, INHA

Caption: Biosynthetic Pathway of MA in Mycobacteria. During MA biosynthesis, the FAS-I (yellow module) and FAS-II (pink module) fatty acid synthase systems synergistically generate the α-branch and meromycolic chain. Then, these precursors condense to form MA, which is subsequently transported to the outer membrane via a transmembrane system. Enzymes marked with “*” are regulated at the transcriptional and post-translational levels via Ser/Thr phosphorylation. Inhibitors targeting enzymes in the MA biosynthesis pathway are highlighted in purple
